MNXR114239: ATP:LysW-L-glutamate 5-phosphotransferase

Reaction: C-terminal-gamma-(L-glutamyl)-L-glutamyl group (MNXM147039) + ATP (MNXM3) = C-terminal-gamma-(5-phospho-L-glutamyl )-L-glutamate group (MNXM148056) + ADP (MNXM40333)
Not balanced or not checked.
Compounds:
- C-terminal-gamma-(L-glutamyl)-L-glutamyl group (MNXM147039; chebi:136714), C10H12N2O7*, charge -3, SMILES [*]N[C@@H](CCC(=O)N[C@@H](CCC(=O)[O-])C(=O)[O-])C(=O)[O-]
- ATP (MNXM3; chebi:30616), C10H12N5O13P3, charge -4, SMILES NC1=NC=NC2=C1N=CN2[C@@H]1O[C@H](COP(=O)([O-])OP(=O)([O-])OP(=O)([O-])[O-])[C@@H](O)[C@H]1O
- C-terminal-gamma-(5-phospho-L-glutamyl )-L-glutamate group (MNXM148056; chebi:136717), C10H12N2O10P*, charge -4, SMILES [*]N[C@@H](CCC(=O)N[C@@H](CCC(=O)OP(=O)([O-])[O-])C(=O)[O-])C(=O)[O-]
- ADP (MNXM40333; chebi:456216), C10H12N5O10P2, charge -3, SMILES NC1=NC=NC2=C1N=CN2[C@@H]1O[C@H](COP(=O)([O-])OP(=O)([O-])[O-])[C@@H](O)[C@H]1O
EC numbers: 2.7.2.19 ([amino-group carrier protein]-L-glutamate 6-kinase)

The same reaction in each source database:
- KEGG R10930 (ATP:LysW-L-glutamate 5-phosphotransferase): LysW-L-glutamate + ATP <=> LysW-L-glutamyl 5-phosphate + ADP
- MetaCyc RXN-15005: an [amino-group carrier protein]-C-terminal-gamma-(L-glutamyl)-L-glutamate + ATP => an [amino-group carrier protein]-C-terminal-gamma-(5-phospho-L-glutamyl)-L-glutamate + ADP
- ModelSEED rxn46460: ATP + LysW-L-glutamate = ADP + LysW-L-glutamate-5-phosphate
